Curated chemical-gene interactions, Comparative Toxicogenomics Database
Organism: Canis lupus familiaris

Effects on cell and tissue processes:
- the compound results in decreased lipid catabolic process (PMID 4825226)

Compound: Nicotinyl Alcohol (MeSH D009540)
